ZBTB16 (zinc finger and BTB domain containing 16)
Signalling relations curated in SPIKE. Organism: Homo sapiens.

Upstream: CDK2 inhibits (-) ZBTB16 by phosphorylation [Costoya 2008, PMID 18246121]
Upstream: EP300 activates (+) ZBTB16 by acetylation [Guidez 2005, PMID 15964811]
Upstream: SUMO ligases activates (+) ZBTB16 by sumoylation [Kang 2003, PMID 14527952] [Kang 2008, PMID 18348865]
Downstream: ZBTB16 regulates (effect not stated) BID by transcription regulation [Parrado 2004, PMID 14769944]
Downstream: ZBTB16 regulates (effect not stated) CCNA2 by transcription regulation [Yeyati 1999, PMID 10023668]
Downstream: ZBTB16 regulates (effect not stated) PBX1 by transcription regulation [Shiraishi 2007, PMID 16862184]
Downstream: ZBTB16 regulates (effect not stated) MYC by transcription regulation [McConnell 2003, PMID 14645547]
Downstream: ZBTB16 regulates (effect not stated) MPL by transcription regulation [Labbaye 2002, PMID 12242665]
Downstream: ZBTB16 regulates (effect not stated) KIT by transcription regulation [Filipponi 2007, PMID 17664282]
Downstream: ZBTB16 regulates (effect not stated) ITGA4 by transcription regulation [Quaranta 2006, PMID 16158049]
Downstream: ZBTB16 regulates (effect not stated) HOXD11 by transcription regulation [Barna 2002, PMID 12408802]
Downstream: ZBTB16 regulates (effect not stated) HOXB2 by transcription regulation [Ivins 2003, PMID 12802276]
Downstream: ZBTB16 regulates (effect not stated) CRABP1 by transcription regulation [Guidez 2007, PMID 18000064]
Downstream: ZBTB16 regulates (effect not stated) CDC6 by transcription regulation [Petrie 2008, PMID 18504436]
Downstream: ZBTB16 inhibits (-) CEBPA by transcription regulation [Doulatov 2009, PMID 19723763]
Downstream: ZBTB16 inhibits (-) CCNA2 by transcription regulation [Costoya 2008, PMID 18246121] [Yeyati 1999, PMID 10023668]
Downstream: ZBTB16 activates (+) MYC by transcription regulation [Costoya 2008, PMID 18246121] [Doulatov 2009, PMID 19723763]
Downstream: ZBTB16 activates (+) DUSP6 by transcription regulation [Doulatov 2009, PMID 19723763]
Downstream: ZBTB16 inhibits (-) GFI1 by transcription regulation [Doulatov 2009, PMID 19723763]
Downstream: ZBTB16 activates (+) ID2 by transcription regulation [Doulatov 2009, PMID 19723763]
Downstream: ZBTB16 activates (+) IL3RA by transcription regulation [Doulatov 2009, PMID 19723763]
Interacts with: ANAPC5 (IP) [PMID 16169070]; DNAAF5 (Y2H) [PMID 16169070]; NCOR1 (IP) [PMID 9531570, 16713569]; TRIM27 (IP) [PMID 16189514, 16713569]; GATA2 (IP) [PMID 11964310, 16189514]; RXRA (IP) [PMID 16189514]; IL6 (IP) [PMID 16169070]; LMTK3 (Y2H) [PMID 16169070]; LSM2 (IP) [PMID 16169070]; HDAC6 (IP) [PMID 15467736, 16189514]; UBC [PMID 18348865]; GATA1 (IP) [PMID 12242665, 16189514]; WDR33 (IP) [PMID 16169070]; LDOC1 (IP) [PMID 16189514]; BCL6 [PMID 11175338]; FCHO1 (IP) [PMID 16169070]; NR3C1 (IP) [PMID 14521715, 16189514]; HSP90B3P (Y2H) [PMID 16169070]; HDAC7 (IP) [PMID 11929873, 16189514]; TXNIP [PMID 12821938]; MAGEA11 (IP) [PMID 16189514]; VTA1 (IP) [PMID 16189514]; CCDC85B (Y2H) [PMID 16189514]; KRTAP4-12 (IP) [PMID 16189514, 16713569]; TOLLIP (IP) [PMID 16169070, 16713569]
Interacts with: THNSL2 (Y2H) [PMID 16169070]; TERF1 (IP) [PMID 16169070]; ACP5 (IP) [PMID 16169070]; YJU2B (Y2H) [PMID 16169070]; BMI1 (IP) [PMID 12408802, 16189514]; EIF2S2 (IP) [PMID 16169070]; FHL3 [PMID 12145280]; ZBTB16 [PMID 8622986, 9294197]; ZBTB16 [PMID 8622986, 9294197]; ZNF24 (IP) [PMID 16169070]; RARA (IP) [PMID 14521715, 16713569]; PSMD2 (IP) [PMID 16169070]; LAMTOR5 (IP) [PMID 16169070]; SMAD3 (IP) [PMID 15231748, 16189514]; SIN3B [PMID 9627120]; AGTR1 [PMID 14657020]; DLST (IP) [PMID 16169070]; EEF1A1 (Y2H) [PMID 16828757, 17145710]; PLSCR1 (IP) [PMID 16189514, 16713569]; ZBTB32 [PMID 10572087]; HDAC1 (IP) [PMID 16189514]; PML (IP) [PMID 9294197, 16189514]; PNRC2 (IP) [PMID 16169070]; ESR1 [PMID 14521715]; HDAC2 [PMID 15467736]
Interacts with: RFLNB (Y2H) [PMID 16169070]; CD81 (IP) [PMID 16169070]; GCSH (IP) [PMID 16169070]; DPM1 (IP) [PMID 16169070]; FHL2 (IP) [PMID 12145280, 16713569]; CEP72 (Y2H) [PMID 16189514]; RUNX1T1 (IP) [PMID 16713569]; LYAR (Y2H) [PMID 16169070]; CEP70 (Y2H) [PMID 16189514]; RAB27A (IP) [PMID 16169070]; SUMO1 [PMID 18348865]; ENOX1 (Y2H) [PMID 16189514]; MAP3K3 (IP) [PMID 16169070]; PGAM5 (Y2H) [PMID 16169070]; GSTM4 (IP) [PMID 16169070]; PMAIP1 (IP) [PMID 16169070]; MCUB (Y2H) [PMID 16169070]; CIDEA (IP) [PMID 16169070]; PSMD11 (IP) [PMID 16169070]; HDAC3 [PMID 15467736]; GLI3 [PMID 16015334]; PAFAH1B3 (IP) [PMID 16169070]; ICAM3 (IP) [PMID 16169070]; QTRT1 (IP) [PMID 16169070]; CDK1 (IP) [PMID 16189514]
Interacts with: COQ6 (IP) [PMID 16169070]; SPOP (IP) [PMID 16189514]; TRAF2 (IP) [PMID 16189514, 16713569]